MNXR122779: RXN-9363.c

Reaction: S-adenosyl-L-homocysteine + menaquinol-12 + H(+) = S-adenosyl-L-methionine + 2-demethylmenaquinol-12
Mass and charge balanced.
Compounds:
- S-adenosyl-L-homocysteine (MNXM1102167; chebi:57856), C14H20N6O5S, charge 0, SMILES NC1=NC=NC2=C1N=CN2[C@@H]1O[C@H](CSCC[C@H]([NH3+])C(=O)[O-])[C@@H](O)[C@H]1O
- menaquinol-12 (MNXM12231; chebi:84550), C71H106O2, charge 0, SMILES CC(C)=CCC/C(C)=C/CC/C(C)=C/CC/C(C)=C/CC/C(C)=C/CC/C(C)=C/CC/C(C)=C/CC/C(C)=C/CC/C(C)=C/CC/C(C)=C/CC/C(C)=C/CC/C(C)=C/CC1=C(C)C(O)=C2C=CC=CC2=C1O
- H(+) (MNXM1; mnx:PROTON), H, charge 1, SMILES [H+]
- S-adenosyl-L-methionine (MNXM1363767; chebi:59789), C15H23N6O5S, charge 1, SMILES C[S+](CC[C@H]([NH3+])C(=O)[O-])C[C@H]1O[C@@H](N2C=NC3=C2N=CN=C3N)[C@H](O)[C@@H]1O
- 2-demethylmenaquinol-12 (MNXM8525; chebi:84551), C70H104O2, charge 0, SMILES CC(C)=CCC/C(C)=C/CC/C(C)=C/CC/C(C)=C/CC/C(C)=C/CC/C(C)=C/CC/C(C)=C/CC/C(C)=C/CC/C(C)=C/CC/C(C)=C/CC/C(C)=C/CC/C(C)=C/CC1=CC(O)=C2C=CC=CC2=C1O
EC numbers: 2.1.1.163 (demethylmenaquinone methyltransferase)

The same reaction in each source database:
- MetaCyc RXN-9363: S-adenosyl-L-methionine + demethylmenaquinol-12 => menaquinol-12 + S-adenosyl-L-homocysteine + H+
- Rhea 44792: 2-demethylmenaquinol-12 + S-adenosyl-L-methionine = menaquinol-12 + S-adenosyl-L-homocysteine + H(+)
- ModelSEED rxn25520 (RXN-9363.c): S-Adenosyl-L-methionine + demethylmenaquinol-12 = S-Adenosyl-homocysteine + H+ + MKH2-12
